# Ppp2r5d (protein phosphatase 2, regulatory subunit B', delta)

Organism: Mus musculus
Source: PhosphoSitePlus regulatory sites

Modified sites with a known effect (4):
- S53 phosphorylation: PSSNKRPsNSTPPPT | function: enzymatic activity, induced | PMID 20106966
- S68 phosphorylation: QLSKIKYsGGPQIVK | function: enzymatic activity, induced | PMID 20106966
- S81 phosphorylation: VKKERRQsSFPFNLN | function: enzymatic activity, induced | PMID 20106966
- S566 phosphorylation: KVLLRRKsELPQDVY | function: enzymatic activity, induced | PMID 17301223; 20106966

Protein type: Motility/polarity/chemotaxis; PHOSPHATASE; Protein phosphatase, regulatory subunit
UniProt: Q7TNL5
